Data on one enzyme class from the literature (BRENDA)
Reaction: alcohol + 2 cytochrome c550 = aldehyde + 2 reduced cytochrome c550 + 2 H+

Natural substrates and products:
- alcohol + cytochrome c550 -> aldehyde + reduced cytochrome c550 (the unusual disulfide ring between the adjacent cysteine residues C105 and C106 is essential for efficient electron transfer at pH 7 from quinoprotein ethanol dehydrogenase to its natural electron acceptor cytochrome c550); Pseudomonas aeruginosa [Mennenga 2009]
- ethanol + ferricytochrome c550 -> acetaldehyde + ferrocytochrome c550 (regulation of ethanol-oxidation system in Pseudomonas aeruginosa); Pseudomonas aeruginosa [Schobert 2001]
- phenylethanol + ferricytochrome c -> phenylacetaldehyde + ferrocytochrome c (PedH catalyzes a step in the aerobic transformation of 2-phenylethylamine and 2-phenylethanol. PedH does not belong to the class of PQQ-dependent alcohol dehydrogenases containing a c-type cytochrome heme domain, but to others that transfer electrons to a separate soluble c-type cytochrome); Pseudomonas putida [Arias 2008]

Substrates and products:
- 1,3-propanediol + acceptor -> ? + reduced acceptor (artificial dye test at fixed concentrations of N-methylphenazonium methyl sulfate and 2,6-dichlorophenol indophenol); Pseudomonas aeruginosa [Mennenga 2009]
- 1-butanol + acceptor -> butanal + reduced acceptor (artificial dye test at fixed concentrations of N-methylphenazonium methyl sulfate and 2,6-dichlorophenol indophenol); Pseudomonas aeruginosa [Mennenga 2009]
- 1-propanol + acceptor -> propanal + reduced acceptor (artificial dye test at fixed concentrations of N-methylphenazonium methyl sulfate and 2,6-dichlorophenol indophenol); Pseudomonas aeruginosa [Mennenga 2009]
- 2-propanol + acceptor -> 2-propanone + reduced acceptor (artificial dye test at fixed concentrations of N-methylphenazonium methyl sulfate and 2,6-dichlorophenol indophenol); Pseudomonas aeruginosa [Mennenga 2009]
- ethanol + acceptor -> acetaldehyde + reduced acceptor (artificial dye test at fixed concentrations of N-methylphenazonium methyl sulfate and 2,6-dichlorophenol indophenol); Pseudomonas aeruginosa [Mennenga 2009]
- ethanol + ferricytochrome c550 -> acetaldehyde + ferrocytochrome c550; Pseudomonas aeruginosa [Schobert 2001]

Cofactors:
- no heme cofactor; Pseudomonas putida [Arias 2008]
- pyrroloquinoline quinone; Pseudomonas aeruginosa [Mennenga 2009]
- pyrroloquinoline quinone (PQQ, dependent on, prosthetic group, the consensus sequences involved in the PQQ binding are GAGNPG in PedE, enzymes involved in PQQ biosynthesis are encoded by the pqq gene, e.g. pqqABCDEF, of the pqq cluster); Pseudomonas putida [Arias 2008]
- pyrroloquinoline quinone (PQQ, dependent on, prosthetic group, the consensus sequences involved in the PQQ binding are GLGVQG and GSGVLG in PedH, enzymes involved in PQQ biosynthesis are encoded by the pqq gene, e.g. pqqABCDEF, of the pqq cluster); Pseudomonas putida [Arias 2008]
- pyrroloquinoline quinone (dependent on); Pseudomonas aeruginosa [Schobert 2001]

Activators (+):
- Amine (the enzymatic activity of the mutant enzyme in the artificial dye test with N-methylphenazonium methyl sulfate (PMS) and 2,6-dichlorophenol indophenol (DCPIP) at pH 9 does not depend on an activating amine which is essential for wild type activity under these condition); Pseudomonas aeruginosa [Mennenga 2009]
- ethylamine (5 mM, wild-type enzyme shows strict dependence on an activator); Pseudomonas aeruginosa [Mennenga 2009]

KM:
- 0.012 mM for ethanol (pH 9 in the artificial dye test at fixed concentrations of N-methylphenazonium methyl sulfate and 2,6-dichlorophenol indophenol in the presence of 5 mM ethylamine, wild-type enzyme); Pseudomonas aeruginosa [Mennenga 2009]
- 0.062 mM for 1-propanol (pH 9 in the artificial dye test at fixed concentrations of N-methylphenazonium methyl sulfate and 2,6-dichlorophenol indophenol in the presence of 5 mM ethylamine, wild-type enzyme); Pseudomonas aeruginosa [Mennenga 2009]
- 0.43 mM for 1-butanol (pH 9 in the artificial dye test at fixed concentrations of N-methylphenazonium methyl sulfate and 2,6-dichlorophenol indophenol in the presence of 5 mM ethylamine, wild-type enzyme); Pseudomonas aeruginosa [Mennenga 2009]
- 1.4 mM for 2-propanol (pH 9 in the artificial dye test at fixed concentrations of N-methylphenazonium methyl sulfate and 2,6-dichlorophenol indophenol in the presence of 5 mM ethylamine, wild-type enzyme); Pseudomonas aeruginosa [Mennenga 2009]
- 1.5 mM for 2-propanol (pH 9 in the artificial dye test at fixed concentrations of N-methylphenazonium methyl sulfate and 2,6-dichlorophenol indophenol in the presence of 5 mM ethylamine, mutant enzyme C105A/C106A); Pseudomonas aeruginosa [Mennenga 2009]
- 12 mM for 1-butanol (pH 9 in the artificial dye test at fixed concentrations of N-methylphenazonium methyl sulfate and 2,6-dichlorophenol indophenol in the presence of 5 mM ethylamine, mutant enzyme C105A/C106A); Pseudomonas aeruginosa [Mennenga 2009]
- 12 mM for ethanol (pH 9 in the artificial dye test at fixed concentrations of N-methylphenazonium methyl sulfate and 2,6-dichlorophenol indophenol in the presence of 5 mM ethylamine, mutant enzyme C105A/C106A); Pseudomonas aeruginosa [Mennenga 2009]
- 21 mM for 1,3-Propanediol (pH 9 in the artificial dye test at fixed concentrations of N-methylphenazonium methyl sulfate and 2,6-dichlorophenol indophenol in the presence of 5 mM ethylamine, wild-type enzyme); Pseudomonas aeruginosa [Mennenga 2009]
- 266 mM for 1,3-Propanediol (pH 9 in the artificial dye test at fixed concentrations of N-methylphenazonium methyl sulfate and 2,6-dichlorophenol indophenol in the presence of 5 mM ethylamine, mutant enzyme C105A/C106A); Pseudomonas aeruginosa [Mennenga 2009]
- 3.8 mM for 1-propanol (pH 9 in the artificial dye test at fixed concentrations of N-methylphenazonium methyl sulfate and 2,6-dichlorophenol indophenol in the presence of 5 mM ethylamine, mutant enzyme C105A/C106A); Pseudomonas aeruginosa [Mennenga 2009]

Specific activity:
- 11 µmol/min/mg (substrate: 2-propanol, pH 9 in the artificial dye test at fixed concentrations of N-methylphenazonium methyl sulfate and 2,6-dichlorophenol indophenol in the presence of 5 mM ethylamine, wild-type enzyme); Pseudomonas aeruginosa [Mennenga 2009]
- 11 µmol/min/mg (substrate: ethanol, pH 9 in the artificial dye test at fixed concentrations of N-methylphenazonium methyl sulfate and 2,6-dichlorophenol indophenol in the presence of 5 mM ethylamine, wild-type enzyme); Pseudomonas aeruginosa [Mennenga 2009]
- 15 µmol/min/mg (substrate: 1-propanol, pH 9 in the artificial dye test at fixed concentrations of N-methylphenazonium methyl sulfate and 2,6-dichlorophenol indophenol in the presence of 5 mM ethylamine, wild-type enzyme); Pseudomonas aeruginosa [Mennenga 2009]
- 20 µmol/min/mg (substrate: ethanol, pH 9 in the artificial dye test at fixed concentrations of N-methylphenazonium methyl sulfate and 2,6-dichlorophenol indophenol in the presence of 5 mM ethylamine, mutant enzyme C105A/C106A); Pseudomonas aeruginosa [Mennenga 2009]
- 224 µmol/min/mg (substrate: 1,3-propanediol, pH 9 in the artificial dye test at fixed concentrations of N-methylphenazonium methyl sulfate and 2,6-dichlorophenol indophenol in the presence of 5 mM ethylamine, mutant enzyme C105A/C106A); Pseudomonas aeruginosa [Mennenga 2009]
- 40 µmol/min/mg (substrate: 1,3-propanediol, pH 9 in the artificial dye test at fixed concentrations of N-methylphenazonium methyl sulfate and 2,6-dichlorophenol indophenol in the presence of 5 mM ethylamine, wild-type enzyme); Pseudomonas aeruginosa [Mennenga 2009]
- 42 µmol/min/mg (substrate: 1-butanol, pH 9 in the artificial dye test at fixed concentrations of N-methylphenazonium methyl sulfate and 2,6-dichlorophenol indophenol in the presence of 5 mM ethylamine, wild-type enzyme); Pseudomonas aeruginosa [Mennenga 2009]
- 461 µmol/min/mg (substrate: 1-butanol, pH 9 in the artificial dye test at fixed concentrations of N-methylphenazonium methyl sulfate and 2,6-dichlorophenol indophenol in the presence of 5 mM ethylamine, mutant enzyme C105A/C106A); Pseudomonas aeruginosa [Mennenga 2009]
- 52 µmol/min/mg (substrate: 1-propanol, pH 9 in the artificial dye test at fixed concentrations of N-methylphenazonium methyl sulfate and 2,6-dichlorophenol indophenol in the presence of 5 mM ethylamine, mutant enzyme C105A/C106A); Pseudomonas aeruginosa [Mennenga 2009]
- 94 µmol/min/mg (substrate: 2-propanol, pH 9 in the artificial dye test at fixed concentrations of N-methylphenazonium methyl sulfate and 2,6-dichlorophenol indophenol in the presence of 5 mM ethylamine, mutant enzyme C105A/C106A); Pseudomonas aeruginosa [Mennenga 2009]

Localisation:
- periplasm (PedH); Pseudomonas putida [Arias 2008]

Variants:
- analysis of Tn5 transposon insertion mutants, genetic organization, overview; Pseudomonas putida [Arias 2008]
- construction of four exaAB mutants, phenotypes, overview; Pseudomonas aeruginosa [Schobert 2001]
- C105A/C106A (all pyrroloquinoline quinone-dependent alcohol dehydrogenases contain an unusual disulfide ring formed between adjacent cysteine residues. A mutant enzyme that is lacking this structure is generated by replacing Cys105 and Cys106 with Ala. Heterologously expressed C105A/C106A apoenzyme is successfully converted to enzymatic active holo-enzyme by incorporation of its cofactor pyrroloquinoline quinone (PQQ) in the presence of Ca2+. The enzymatic activity of the mutant enzyme in the artificial dye test with N-methylphenazonium methyl sulfate (PMS) and 2,6-dichlorophenol indophenol (DCPIP) at pH 9 does not depend on an activating amine which is essential for wild type activity under these conditions. The mutant enzyme shows increased Michaelis constants for primary alcohols, while the affinity for the secondary alcohol 2-propanol is unaltered. For all substrates tested the specific activity of the mutant enzyme in the artificial dye test is higher than that found for wild type enzyme. In the ferricyanide test with the natural electron acceptor cytochrome c550 the activity of mutant Cys105Ala/Cys106Ala is 15fold lower than that of wild type enzyme); Pseudomonas aeruginosa [Mennenga 2009]

Subunits:
- PedH contains a well-conserved PQQ-DH domain, structural analysis; Pseudomonas putida [Arias 2008]
- x * 64870, PedH, sequence calculation; Pseudomonas putida [Arias 2008]

Molecular weight:
- 64870 Da (x * 64870, PedH, sequence calculation); Pseudomonas putida [Arias 2008]

Cloning:
- exaAB, DNA and amino acid sequence determination and analysis, exaA encodes the enzyme, while exaB encodes a cytochrome 550; Pseudomonas aeruginosa [Schobert 2001]
- gene pedE, DNA and amino acid sequence determination and analysis; Pseudomonas putida [Arias 2008]
- gene pedH, DNA and amino acid sequence determination and analysis; Pseudomonas putida [Arias 2008]

Enzyme: EC 1.1.2.B3: quinoprotein methanol dehydrogenase (cytochrome c559).
Class: Oxidoreductases > Acting on the CH-OH group of donors > With a cytochrome as acceptor
Synonyms: exaA, More, PedE, PedH, PQQ-alcohol dehydrogenase, PQQ-linked alcohol dehydrogenase, pyrroloquinoline quinone -dependent quinoprotein ethanol dehydrogenase, QEDH, quinoprotein ethanol dehydrogenase
Protein:
- exaA (Q9Z4J7) (ATCC17933); Pseudomonas aeruginosa [Mennenga 2009]
- exaA (Q9Z4J7) (strain ATCC 17933, gene exA); Pseudomonas aeruginosa [Schobert 2001]
- pedE (B1N7J0), pedH (B1N7J5) (pedE (B1N7J0): PedE; gene pedE; pedH (B1N7J5): PedH; gene pedH); Pseudomonas putida [Arias 2008]
Names used:
- PedE does not belong to the class of PQQ-dependent alcohol dehydrogenases containing a c-type cytochrome heme domain, but to others that transfer electrons to a separate soluble c-type cytochrome; Pseudomonas putida [Arias 2008]
- exaA; Pseudomonas aeruginosa [Schobert 2001]
- PedE; Pseudomonas putida [Arias 2008]
- PedH; Pseudomonas putida [Arias 2008]
- PQQ-alcohol dehydrogenase; Pseudomonas putida [Arias 2008]
- PQQ-linked alcohol dehydrogenase; Pseudomonas putida [Arias 2008]
- pyrroloquinoline quinone -dependent quinoprotein ethanol dehydrogenase; Pseudomonas aeruginosa [Schobert 2001]
- QEDH; Pseudomonas aeruginosa [Schobert 2001, Mennenga 2009]
- quinoprotein ethanol dehydrogenase; Pseudomonas aeruginosa [Schobert 2001, Mennenga 2009]

References:
[Arias 2008] Arias, S.; Olivera, E.R.; Arcos, M.; Naharro, G.; Luengo, J.M. Genetic analyses and molecular characterization of the pathways involved in the conversion of 2-phenylethylamine and 2-phenylethanol into phenylacetic acid in Pseudomonas putida U (2008), Environ. Microbiol., 10, 413-432.
[Schobert 2001] Schobert, M.; Goerisch, H. A soluble two-component regulatory system controls expression of quinoprotein ethanol dehydrogenase (QEDH) but not expression of cytochrome c(550) of the ethanol-oxidation system in Pseudomonas aeruginosa (2001), Microbiology, 147, 363-372.
[Mennenga 2009] Mennenga, B.; Kay, C.W.; Goerisch, H. Quinoprotein ethanol dehydrogenase from Pseudomonas aeruginosa: the unusual disulfide ring formed by adjacent cysteine residues is essential for efficient electron transfer to cytochrome c550 (2009), Arch. Microbiol., 191, 361-367.